Possible Homo sapiens genes, matched automatically to the figure's text: MUC1, SRC, STAT3, MTOR, MYC, JUN, FOS, EIF4E, BAD, MCL1

Caption: An arrow indicates the positive regulatory interaction or activation between two genes, while a blunt arrow represents an inhibition relationship.
Paper: Identification of Potential Drug Targets in Cancer Signaling Pathways using Stochastic Logical Models. Peican Zhu, et al. Sci Rep. 2016;6:23078. PMC4796823, Figure 1
Pathway figure: Identification of Potential Drug Targets in Cancer Signaling Pathways using Stochastic Logical Models
